MNXR193697: reaction in the MetaNetX namespace

Reaction: UDP + alpha-D-Glu-(1->4)-alpha-L-Rha-(1->3)-alpha-D-Gal-PP-Und + H(+) = UDP-alpha-D-glucose + alpha-L-rhamnosyl-(1->3)-alpha-D-galactosyl-1-diphospho-di-trans,octa-cis-undecaprenol
Mass and charge balanced.
Compounds:
- UDP (MNXM1102128; chebi:58223), C9H11N2O12P2, charge -3, SMILES O=C1C=CN([C@@H]2O[C@H](COP(=O)([O-])OP(=O)([O-])[O-])[C@@H](O)[C@H]2O)C(=O)N1
- alpha-D-Glu-(1->4)-alpha-L-Rha-(1->3)-alpha-D-Gal-PP-Und (MNXM1132753; metacycM:CPD-24127), C73H120O21P2, charge -2, SMILES CC(C)=CCC/C(C)=C/CC/C(C)=C/CC/C(C)=C\CC/C(C)=C\CC/C(C)=C\CC/C(C)=C\CC/C(C)=C\CC/C(C)=C\CC/C(C)=C\CC/C(C)=C\COP(=O)([O-])OP(=O)([O-])O[C@H]1O[C@H](CO)[C@H](O)[C@H](O[C@@H]2O[C@@H](C)[C@H](O[C@H]3O[C@H](CO)[C@@H](O)[C@H](O)[C@H]3O)[C@@H](O)[C@H]2O)[C@H]1O
- H(+) (MNXM1; mnx:PROTON), H, charge 1, SMILES [H+]
- UDP-alpha-D-glucose (MNXM1364019; chebi:58885), C15H22N2O17P2, charge -2, SMILES O=C1C=CN([C@@H]2O[C@H](COP(=O)([O-])OP(=O)([O-])O[C@H]3O[C@H](CO)[C@@H](O)[C@H](O)[C@H]3O)[C@@H](O)[C@H]2O)C(=O)N1
- alpha-L-rhamnosyl-(1->3)-alpha-D-galactosyl-1-diphospho-di-trans,octa-cis-undecaprenol (MNXM7059; chebi:167467), C67H110O16P2, charge -2, SMILES CC(C)=CCC/C(C)=C/CC/C(C)=C/CC/C(C)=C\CC/C(C)=C\CC/C(C)=C\CC/C(C)=C\CC/C(C)=C\CC/C(C)=C\CC/C(C)=C\CC/C(C)=C\COP(=O)([O-])OP(=O)([O-])O[C@H]1O[C@H](CO)[C@H](O)[C@H](O[C@@H]2O[C@@H](C)[C@H](O)[C@@H](O)[C@H]2O)[C@H]1O
EC numbers: 2.4.1

The same reaction in each source database:
- MetaCyc RXN-22150: UDP-alpha-D-glucose + alpha-L-Rha-(1->3)-alpha-D-Gal-PP-Und => UDP + alpha-D-Glu-(1->4)-alpha-L-Rha-(1->3)-alpha-D-Gal-PP-Und + H+
